Regulon: SAH_riboswitch regulon
Species: Delftia acidovorans SPH-1
Database: RegPrecise 3
Biological process: Methionine metabolism
Effector: S-adenosylhomocysteine
Regulator family: RF01057
Regulog: SAH_riboswitch - Comamonadaceae
Regulator type: RNA regulatory element
Size: 4 genes in 2 operons
Method: comparative genomics reconstruction; positions are relative to the first gene's start codon

Regulated operons:
- ahcY-COG1189-metF. Element: CCTCTCCGAGGAGCG... at -156 (score 52.2). Genes: ahcY (Daci_5919): Adenosylhomocysteinase (EC 3.3.1.1); COG1189 (Daci_5918): S-adenosyl-L-methionine-dependent ribosomal RNA methyltransferase; metF (Daci_5917): 5,10-methylenetetrahydrofolate reductase (EC 1.5.1.20).
- metH. Element: GCCCGAGGAGCGTTG... at -152 (score 23.3). Genes: metH (Daci_0232): 5-methyltetrahydrofolate--homocysteine methyltransferase (EC 2.1.1.13).
